MNXR101714: Maltooligosyltrehalose synthase (maltoheptaose)

Reaction: alpha-maltoheptaose (MNXM1104130) = Maltopentaosyltrehalose (MNXM148335)
Not balanced or not checked.
Compounds:
- alpha-maltoheptaose (MNXM1104130; chebi:61954), C42H72O36, charge 0, SMILES OC[C@H]1O[C@H](O[C@H]2[C@H](O)[C@@H](O)[C@@H](O[C@H]3[C@H](O)[C@@H](O)[C@@H](O[C@H]4[C@H](O)[C@@H](O)[C@@H](O[C@H]5[C@H](O)[C@@H](O)[C@@H](O[C@H]6[C@H](O)[C@@H](O)[C@@H](O[C@H]7[C@H](O)[C@@H](O)[C@@H](O)O[C@@H]7CO)O[C@@H]6CO)O[C@@H]5CO)O[C@@H]4CO)O[C@@H]3CO)O[C@@H]2CO)[C@H](O)[C@@H](O)[C@@H]1O
- Maltopentaosyltrehalose (MNXM148335; biggM:maltpttre)

The same reaction in each source database:
- BiGG MOTS4 (Maltooligosyltrehalose synthase (maltoheptaose)): Maltopentaosyltrehalose = Maltoheptaose
